Antitumoral effects of mevalonate (MVA) pathway inhibition
The Mevalonate Pathway, a Metabolic Target in Cancer Therapy. Borja Guerra, et al. Front Oncol. 2021;11:626971. PMC7947625, F4

Antitumoral effects of mevalonate (MVA) pathway inhibition. The inhibition of MVA pathway triggers a series of anticancer events that get to inhibit tumor growth and progression. These include the reduction of MVA synthesis, which in turn decreases the levels of downstream products (isoprenoids) and therefore prevents protein prenylation; the reduction in the translocation of small GTPases such as Rho and Ras to the cell membrane; and the inhibition of cholesterol synthesis. All these inhibitory actions suggest that targeting the MVA pathway could represent a key mechanism to prevent cancer progression.
